MNXR198478: acetyl-CoA:2-oxoglutarate C-acetyltransferase (thioester-hydrolysing, carboxymethyl forming)

Reaction: acetyl-CoA + 2-oxoglutarate + H2O = (2R)-homocitrate + H(+) + CoA
Mass and charge balanced.
Compounds:
- acetyl-CoA (MNXM1104266; chebi:57288), C23H34N7O17P3S, charge -4, SMILES CC(=O)SCCNC(=O)CCNC(=O)[C@H](O)C(C)(C)COP(=O)([O-])OP(=O)([O-])OC[C@H]1O[C@@H](N2C=NC3=C2N=CN=C3N)[C@H](O)[C@@H]1OP(=O)([O-])[O-]
- 2-oxoglutarate (MNXM1368744; chebi:16810), C5H4O5, charge -2, SMILES O=C([O-])CCC(=O)C(=O)[O-]
- H2O (WATER; mnx:WATER), H2O, charge 0, SMILES [H]O[H]
- (2R)-homocitrate (MNXM1363997; chebi:58884), C7H7O7, charge -3, SMILES O=C([O-])CC[C@@](O)(CC(=O)[O-])C(=O)[O-]
- H(+) (MNXM1; mnx:PROTON), H, charge 1, SMILES [H+]
- CoA (MNXM727276; chebi:57287), C21H32N7O16P3S, charge -4, SMILES CC(C)(COP(=O)([O-])OP(=O)([O-])OC[C@H]1O[C@@H](N2C=NC3=C2N=CN=C3N)[C@H](O)[C@@H]1OP(=O)([O-])[O-])[C@@H](O)C(=O)NCCC(=O)NCCS
EC numbers: 2.3.3.14 (homocitrate synthase); 4.1.3.21 (Transferred entry: 2.3.3.14)

The same reaction in each source database:
- KEGG R00271 (acetyl-CoA:2-oxoglutarate C-acetyltransferase (thioester-hydrolysing, carboxymethyl forming)): Acetyl-CoA + H2O + 2-Oxoglutarate <=> (R)-2-Hydroxybutane-1,2,4-tricarboxylate + CoA
- MetaCyc HOMOCITRATE-SYNTHASE-RXN: 2-oxoglutarate + H2O + acetyl-CoA <=> H+ + (2R)-homocitrate + coenzyme A
- Rhea 12929: acetyl-CoA + 2-oxoglutarate + H2O = (2R)-homocitrate + CoA + H(+)
- ModelSEED rxn00202 (acetyl-CoA:2-oxoglutarate C-acetyltransferase (thioester-hydrolysing, carboxymethyl forming); (CoA-acetylating); (thioester-hydrolysing, carboxymethyl forming); 2-Hydroxybutane-1,2,4-tricarboxylate 2-oxoglutarate-lyase; 2-hydroxybutane-1,2,4-tricarboxylate 2-oxoglutarate-lyase (CoA-acetylating); HCS; Homocitrate synthase, isozyme; R00271; acetyl-CoA:2-oxoglutarate C-acetyltransferase; acetyl-coenzyme A:2-ketoglutarate C-acetyl transferase; homocitrate synthase; homocitrate synthetase): CoA + H+ + Homocitrate = H2O + Acetyl-CoA + 2-Oxoglutarate
- ModelSEED rxn30154 (Homocitrate synthase, mitochondrial isozyme; (CoA-acetylating); (thioester-hydrolysing, carboxymethyl forming); 2-Hydroxybutane-1,2,4-tricarboxylate 2-oxoglutarate-lyase; 2-hydroxybutane-1,2,4-tricarboxylate 2-oxoglutarate-lyase (CoA-acetylating); HCS; Homocitrate synthase, isozyme; LYS20_2; acetyl-CoA:2-oxoglutarate C-acetyltransferase; acetyl-CoA:2-oxoglutarate C-acetyltransferase (thioester-hydrolysing, carboxymethyl forming); acetyl-coenzyme A:2-ketoglutarate C-acetyl transferase; homocitrate synthase; homocitrate synthetase): CoA + H+ + Homocitrate = H2O + Acetyl-CoA + 2-Oxoglutarate
- ModelSEED rxn30391 (homocitrate synthase; (CoA-acetylating); (thioester-hydrolysing, carboxymethyl forming); 2-Hydroxybutane-1,2,4-tricarboxylate 2-oxoglutarate-lyase; 2-hydroxybutane-1,2,4-tricarboxylate 2-oxoglutarate-lyase (CoA-acetylating); HCITSn; HCS; Homocitrate synthase, isozyme; acetyl-CoA:2-oxoglutarate C-acetyltransferase; acetyl-CoA:2-oxoglutarate C-acetyltransferase (thioester-hydrolysing, carboxymethyl forming); acetyl-coenzyme A:2-ketoglutarate C-acetyl transferase; homocitrate synthetase): H2O + Acetyl-CoA + 2-Oxoglutarate = CoA + H+ + Homocitrate
- VMH HCITS: Water + 2-Oxoglutarate + Acetyl-CoA => h + Coenzyme A + Homocitrate
